A compound

Properties
* Formula: C15H24
* Exact mass: 204.1878
* Mol weight: 204.35

Reactions
* trans,trans-Farnesyl diphosphate <=> this compound + Diphosphate (R09624, EC 4.2.3.60)

Pathways
* Sesquiterpenoid and triterpenoid biosynthesis (map00909)

Classification
* Lipids > PR  Prenol lipids > PR01 Isoprenoids > PR0103 C15 isoprenoids (sesquiterpenes) > PR010309 Germacrane sesquiterpenoids
* Phytochemical compounds > Terpenoids > Sesquiterpenoids (C15) > Germacrenes
* Secondary metabolites in pathway maps [br08011.html] > Biosynthetic pathways and modules of secondary metabolites

This compound is Germacrene C.
KEGG compound C19747

Cross-references
* PubChem: 135626214
* KNApSAcK: C00011717
